iAM_Pf480: Nucleotide Salvage Pathway
Organism: Plasmodium falciparum 3D7
55 reactions and 35 genes.
The model file names no subsystems; reactions are grouped by the subsystem or pathway that their identifiers have in BiGG, VMH, KEGG or MetaCyc, so a group may be only a fragment of its pathway.

reaction | equation | compartment | EC | gene rule | PMID
Adenylate kinase | AMP + ATP ⇌ 2 ADP | cytosol | 2.7.4.3 | AK1 [PF3D7_1008900] or AKLP1 [PF3D7_0110900] or PF3D7_0305800 or AK2 [PF3D7_0816900] | -
Cytidylate kinase (CMP) | ATP + CMP ⇌ ADP + CDP | cytosol | 2.7.4.25, 2.7.4.14 | PF3D7_0111500 | -
Ribonucleoside-diphosphate reductase (CDP) | CDP + Reduced thioredoxin → DCDP + H2O + Oxidized thioredoxin | cytosol | 1.17.4.1 | PF3D7_1437200 and RNR [PF3D7_1405600] and PF3D7_1015800 and TRX1 [PF3D7_1457200] | -
Cytidylate kinase (dCMP) | ATP + DCMP ⇌ ADP + DCDP | cytosol | 2.7.4.13, 2.7.4.14, 2.7.4.25 | PF3D7_0111500 | -
Nucleoside-diphosphate kinase (ATP:dCDP) | ATP + DCDP ⇌ ADP + DCTP | cytosol | 2.7.4.6 | NDK [PF3D7_1366500] or PF3D7_0605600 | -
DCTP deaminase | DCTP + H2O + H+ → DUTP + Ammonium | cytosol | 3.5.4.13 | PF3D7_1349400 | -
DUTP diphosphatase | DUTP + H2O → DUMP + H+ + Diphosphate | cytosol | 3.6.1.-, 3.6.1.23, 3.6.1.9 | dUTPase [PF3D7_1127100] | -
Thymidylate synthase | DUMP + 5,10-Methylenetetrahydrofolate → 7,8-Dihydrofolate + DTMP | cytosol | 2.1.1.45 | DHFR-TS [PF3D7_0417200] | -
DTMP kinase | ATP + DTMP ⇌ ADP + DTDP | cytosol | 2.7.4.13, 2.7.4.12, 2.7.4.9 | TMK [PF3D7_1251300] | -
Nucleoside-diphosphate kinase (ATP:dTDP) | ATP + DTDP ⇌ ADP + DTTP | cytosol | 2.7.4.6 | NDK [PF3D7_1366500] or PF3D7_0605600 | -
Uridylate kinase (dUMP) | ATP + DUMP ⇌ ADP + DUDP | cytosol | 2.7.4.13, 2.7.4.4, 2.7.4.9 | TMK [PF3D7_1251300] | -
Nucleoside-diphosphate kinase (ATP:dUDP) | ATP + DUDP ⇌ ADP + DUTP | cytosol | 2.7.4.6 | PF3D7_0605600 or NDK [PF3D7_1366500] | -
Ribonucleoside-diphosphate reductase (CDP) (glutaredoxin) | CDP + Glutaredoxin (reduced) → DCDP + Glutaredoxin (oxidized) + H2O | cytosol | - | PF3D7_1437200 and RNR [PF3D7_1405600] and PF3D7_1015800 and GRX1 [PF3D7_0306300] | -
Nucleoside-diphosphate kinase (ATP:CDP) | ATP + CDP ⇌ ADP + CTP | cytosol | 2.7.4.6 | NDK [PF3D7_1366500] or PF3D7_0605600 | -
Nucleoside-triphosphatase (CTP) | CTP + H2O → CDP + H+ + Phosphate | cytosol | 3.6.1.5, 3.6.1.15 | PNPase [PF3D7_0715000] | -
Adenylate cyclase | ATP → CAMP + Diphosphate | cytosol | 4.6.1.1 | ACalpha [PF3D7_1404600] or ACbeta [PF3D7_0802600] | -
3',5'-cyclic-nucleotide phosphodiesterase | CAMP + H2O → AMP + H+ | cytosol | 3.1.4.53, 3.1.4.17 | PDEgamma [PF3D7_1321600] or PDEdelta [PF3D7_1470500] or PDEbeta [PF3D7_1321500] or PF3D7_1239000 | -
Deoxyadenosine deaminase | Deoxyadenosine + H2O + H+ → Deoxyinosine + Ammonium | cytosol | 3.5.4.4 | ADA [PF3D7_1029600] | -
Purine-nucleoside phosphorylase (Deoxyinosine) | Deoxyinosine + Phosphate ⇌ 2-Deoxy-D-ribose 1-phosphate + Hypoxanthine | cytosol | 2.4.2.1, 2.4.2.4 | PNP [PF3D7_0513300] | -
Purine-nucleoside phosphorylase (Deoxyguanosine) | Deoxyguanosine + Phosphate ⇌ 2-Deoxy-D-ribose 1-phosphate + Guanine | cytosol | 2.4.2.1, 2.4.2.4 | PNP [PF3D7_0513300] | -
Purine-nucleoside phosphorylase (Deoxyadenosine) | Deoxyadenosine + Phosphate ⇌ 2-Deoxy-D-ribose 1-phosphate + Adenine | cytosol | 2.4.2.1 | PNP [PF3D7_0513300] | -
Adenine phosphoribosyltransferase | Adenine + 5-Phospho-alpha-D-ribose 1-diphosphate ⇌ AMP + Diphosphate | cytosol | 2.4.2.8, 2.4.2.7 | - | -
Guanine phosphoribosyltransferase | Guanine + 5-Phospho-alpha-D-ribose 1-diphosphate → GMP + Diphosphate | cytosol | 2.4.2.8, 2.4.2.7, 2.4.2.22 | HGPRT [PF3D7_1012400] | -
Guanylate kinase (GMP:ATP) | ATP + GMP ⇌ ADP + GDP | cytosol | 2.7.4.8 | PF3D7_0928900 or TMK [PF3D7_1251300] | -
5'-nucleotidase (GMP) | GMP + H2O → Guanosine + Phosphate | cytosol | 3.1.3.5 | ISN1 [PF3D7_1206100] | -
Purine-nucleoside phosphorylase (Guanosine) | Guanosine + Phosphate ⇌ Guanine + Alpha-D-Ribose 1-phosphate | cytosol | 2.4.2.15, 2.4.2.1 | PNP [PF3D7_0513300] | -
Purine-nucleoside phosphorylase (Inosine) | Inosine + Phosphate ⇌ Hypoxanthine + Alpha-D-Ribose 1-phosphate | cytosol | 2.4.2.15, 2.4.2.1 | PNP [PF3D7_0513300] | -
Hypoxanthine phosphoribosyltransferase (Hypoxanthine) | Hypoxanthine + 5-Phospho-alpha-D-ribose 1-diphosphate → IMP + Diphosphate | cytosol | 2.4.2.8 | HGPRT [PF3D7_1012400] | -
5'-nucleotidase (IMP) | H2O + IMP → Inosine + Phosphate | cytosol | 3.1.3.5, 3.1.3.99 | ISN1 [PF3D7_1206100] | -
Pyrimidine-nucleoside phosphorylase (uracil) | Phosphate + Uridine ⇌ Alpha-D-Ribose 1-phosphate + Uracil | cytosol | 2.4.2.3, 2.4.2.2 | PNP [PF3D7_0513300] | -
Purine-nucleoside phosphorylase (Xanthosine) | Phosphate + Xanthosine ⇌ Alpha-D-Ribose 1-phosphate + Xanthine | cytosol | 2.4.2.1, 2.4.2.- | PNP [PF3D7_0513300] | -
Xanthine phosphoribosyltransferase | 5-Phospho-alpha-D-ribose 1-diphosphate + Xanthine → Diphosphate + Xanthosine 5'-phosphate | cytosol | 2.4.2.8, 2.4.2.22 | HGPRT [PF3D7_1012400] | -
Deoxyadenylate kinase | ATP + DAMP ⇌ ADP + DADP | cytosol | 2.7.4.11, 2.7.4.13, 2.7.4.3 | AK1 [PF3D7_1008900] or AKLP1 [PF3D7_0110900] or PF3D7_0305800 or AK2 [PF3D7_0816900] | -
Nucleoside-diphosphate kinase (ATP:dADP) | ATP + DADP ⇌ ADP + DATP | cytosol | 2.7.4.6 | NDK [PF3D7_1366500] or PF3D7_0605600 | -
Guanylate cyclase | GTP → 3',5'-Cyclic GMP + Diphosphate | cytosol | 4.6.1.2, 4.6.1.1 | GCbeta [PF3D7_1360500] or GCalpha [PF3D7_1138400] | -
3',5'-cyclic-nucleotide phosphodiesterase | 3',5'-Cyclic GMP + H2O → GMP + H+ | cytosol | 3.1.4.35, 3.1.4.17 | PDEgamma [PF3D7_1321600] or PDEdelta [PF3D7_1470500] or PDEbeta [PF3D7_1321500] or PF3D7_1239000 or PDEalpha [PF3D7_1209500] | -
Ribonucleoside-diphosphate reductase (ADP) | ADP + Reduced thioredoxin → DADP + H2O + Oxidized thioredoxin | cytosol | 1.17.4.1 | PF3D7_1437200 and RNR [PF3D7_1405600] and PF3D7_1015800 and TRX1 [PF3D7_1457200] | -
Ribonucleoside-diphosphate reductase (ADP) (glutaredoxin) | ADP + Glutaredoxin (reduced) → DADP + Glutaredoxin (oxidized) + H2O | cytosol | - | PF3D7_1437200 and RNR [PF3D7_1405600] and PF3D7_1015800 and GRX1 [PF3D7_0306300] | -
Ribonucleoside-diphosphate reductase (GDP) | GDP + Reduced thioredoxin → DGDP + H2O + Oxidized thioredoxin | cytosol | 1.17.4.1 | PF3D7_1437200 and RNR [PF3D7_1405600] and PF3D7_1015800 and TRX1 [PF3D7_1457200] | -
Deoxyguanylate kinase (dGMP:ATP) | ATP + DGMP ⇌ ADP + DGDP | cytosol | 2.7.4.13, 2.7.4.12, 2.7.4.8 | PF3D7_0928900 or TMK [PF3D7_1251300] | -
Nucleoside diphosphatase  dGDP | DGDP + H2O → DGMP + H+ + Phosphate | cytosol | 3.1.3.5, 3.6.1.6 | PF3D7_1322000 or PF3D7_1349100 | -
Nucleoside-diphosphate kinase (ATP:dGDP) | ATP + DGDP ⇌ ADP + DGTP | cytosol | 2.7.4.6 | NDK [PF3D7_1366500] or PF3D7_0605600 | -
Ribonucleoside-diphosphate reductase (GDP) (glutaredoxin) | GDP + Glutaredoxin (reduced) → DGDP + Glutaredoxin (oxidized) + H2O | cytosol | - | PF3D7_1437200 and RNR [PF3D7_1405600] and PF3D7_1015800 and GRX1 [PF3D7_0306300] | -
Ribonucleoside-diphosphate reductase (UDP) | Reduced thioredoxin + UDP → DUDP + H2O + Oxidized thioredoxin | cytosol | 1.17.4.1 | PF3D7_1437200 and RNR [PF3D7_1405600] and PF3D7_1015800 and TRX1 [PF3D7_1457200] | -
Ribonucleoside-diphosphate reductase (UDP) (glutaredoxin) | Glutaredoxin (reduced) + UDP → DUDP + Glutaredoxin (oxidized) + H2O | cytosol | - | PF3D7_1437200 and RNR [PF3D7_1405600] and PF3D7_1015800 and GRX1 [PF3D7_0306300] | -
Nucleoside diphosphatase  ADP | ADP + H2O → AMP + H+ + Phosphate | cytosol | 3.6.1.5, 3.1.3.2, 3.6.1.9, 3.6.1.53, 3.6.1.15 | PNPase [PF3D7_0715000] | -
Nucleoside diphosphatase  GDP | GDP + H2O → GMP + H+ + Phosphate | cytosol | 3.6.1.6, 3.6.1.5, 3.6.1.42 | PF3D7_1322000 or PF3D7_1349100 | -
Nucleoside-diphosphate kinase (ATP:GDP) | ATP + GDP ⇌ ADP + GTP | cytosol | 2.7.4.6 | PF3D7_0605600 or NDK [PF3D7_1366500] | -
Nucleoside-diphosphate kinase (ATP:UDP) | ATP + UDP ⇌ ADP + UTP | cytosol | 2.7.4.6 | NDK [PF3D7_1366500] or PF3D7_0605600 | -
Nicotinate-nucleotide adenylyltransferase | ATP + H+ + Nicotinate D-ribonucleotide → Deamino-NAD+ + Diphosphate | cytosol | 2.7.7.18, 2.7.7.1 | NMNAT [PF3D7_1327600] | -
UMP kinase | ATP + UMP ⇌ ADP + UDP | cytosol | 2.7.4.4, 2.7.4.22, 2.7.4.14 | PF3D7_0111500 | -
5'-nucleotidase (AMP) | AMP + H2O → Adenosine + Phosphate | cytosol | 3.1.3.5 | PNPase [PF3D7_0715000] | -
Adenosine deaminase | Adenosine + H2O + H+ → Inosine + Ammonium | cytosol | 3.5.4.4 | ADA [PF3D7_1029600] | -
ATP diphosphohydrolase | ATP + 2 H2O → AMP + 2 H+ + 2 Phosphate | cytosol | 3.6.1.5 | E-NTPDase [PF3D7_1431800] | -
ADPribose diphosphatase | ADPribose + H2O → AMP + 2 H+ + Alpha-D-Ribose 5-phosphate | cytosol | 3.6.1.13 | - | -

Genes: ADA, AK1, AKLP1, PF3D7_0305800, AK2, PF3D7_0111500, ACalpha, ACbeta, PF3D7_1349400, PF3D7_0928900, TMK, dUTPase, GCbeta, GCalpha, HGPRT, PDEgamma, PDEdelta, PDEbeta, PF3D7_1239000, PDEalpha, PNP, PF3D7_1437200, RNR, PF3D7_1015800, TRX1, GRX1, PNPase, PF3D7_1322000, PF3D7_1349100, PF3D7_0605600, NDK, DHFR-TS, NMNAT, ISN1, E-NTPDase